Complex: GALNS-lysosomal hydrolase 1.27 MDa complex
Species: Homo sapiens
Database: CORUM
Description: The 1.27-MDa complex of lysosomal hydrolases is essential for keratan sulfate catabolism. Disruption of this complex may be responsible for the KS accumulation in beta-galactosidosis and galactosialidosis patients.Association of GALNS with the three other lysosomal hydrolases protects GALNS in lysosomes.
Synonyms: CTSA-GALNS-GLB1-NEU1 complex; GALNS - beta-galactosidase - alpha-neuraminidase - cathepsin A complex
Functions: lysosome; polysaccharide metabolic process
Purification: anti bait coimmunoprecipitation; cosedimentation through density gradient; molecular sieving
Reference: PMID 8910459

Subunits (4):
- CTSA (cathepsin A): Lysosomal protective protein
- GALNS (galactosamine (N-acetyl)-6-sulfatase): N-acetylgalactosamine-6-sulfatase
- GLB1 (galactosidase beta 1): Beta-galactosidase
- NEU1 (neuraminidase 1): Sialidase-1
